Pathway figure: Hypothetical mechanisms of tolerance after liver transplantation
Paper: The CD8 T-cell response during tolerance induction in liver transplantation. Yik Chun Wong, et al. Clin Transl Immunology. 2016 Oct;5(10):e102. PMC5099425, F3

Caption: Hypothetical mechanisms of tolerance after liver transplantation. Several mechanisms have been reported to contribute to the induction and maintenance of tolerance after liver transplantation. 1. Naïve alloreactive CD8 T cell recruited to the liver allograft and activated in the setting of a high alloantigen load undergo rapid cell death mediated by both SE and death by neglect. 2. Most naïve alloreactive CD8 T cells activated by PLs in SLOs via the direct antigen presentation pathway undergo early apoptosis. 3. Alloreactive CD8 T cells recirculating to the liver from SLOs might be cleared by SE. 4. Effector T cells or pre-existing memory T cells might be subjected to chronic alloantigen stimulation leading to T-cell exhaustion or negative regulation by host Treg. Finally, the release of high amounts of soluble MHC molecules by the liver allograft (5) or the development of microchimerism (6) have been proposed to be critical to the silencing of alloreactive CD8 T cells and the maintenance of tolerance after liver transplantation.
